Organism: Homo sapiens
Source: CollecTRI
Content: signed transcription factor to target gene interactions collected from curated and text-mined resources

Activated targets (14):
- CDKN1A (cyclin dependent kinase inhibitor 1A): TRRUST; PMID 12173049
- MAOB (monoamine oxidase B): ExTRI, NTNU curated; PMID 15024015
- TGFB1 (transforming growth factor beta 1): ExTRI, GEREDB, NTNU curated; PMID 12072443, 12173049, 16463363, 18630508, 19602726, 23178857
- PTGS1 (prostaglandin-endoperoxide synthase 1): ExTRI, NTNU curated, TRRUST; PMID 23178857
- SMAD3 (SMAD family member 3): ExTRI, NTNU curated; PMID 12244575
- TMBIM6 (transmembrane BAX inhibitor motif containing 6): ExTRI, NTNU curated; PMID 21262377
- POMC (proopiomelanocortin): ExTRI, NTNU curated; PMID 14576184
- SERPINE1 (serpin family E member 1): TRRUST; PMID 12173049
- RUNX2 (RUNX family transcription factor 2): ExTRI, NTNU curated; PMID 21559363
- ITGAD (integrin subunit alpha D): ExTRI, GOA, NTNU curated, TRRUST; PMID 15087465, 15561714
- FOXP3 (forkhead box P3): ExTRI, GEREDB, IntAct, NTNU curated; PMID 19198068, 19602726, 22896699
- SMAD4 (SMAD family member 4): ExTRI, NTNU curated; PMID 12244575
- SMAD2 (SMAD family member 2): ExTRI, GEREDB, NTNU curated; PMID 12244575
- TGFBI (transforming growth factor beta induced): SIGNOR; PMID 18359287

Repressed targets (10):
- BMAL1 (basic helix-loop-helix ARNT like 1): ExTRI, NTNU curated; PMID 20070857, 22249125
- EGFR (epidermal growth factor receptor): ExTRI, NTNU curated, TRRUST; PMID 22025675
- FGFR1 (fibroblast growth factor receptor 1): ExTRI, NTNU curated, TRRUST; PMID 23569208
- GSTP1 (glutathione S-transferase pi 1): NTNU curated; PMID 12186428
- IL12B (interleukin 12B): ExTRI, NTNU curated; PMID 23065757
- MYCN (MYCN proto-oncogene, bHLH transcription factor): ExTRI, NTNU curated; PMID 17951258
- PTTG1 (PTTG1 regulator of sister chromatid separation, securin): ExTRI, NTNU curated; PMID 22234868
- SMAD7 (SMAD family member 7): ExTRI, NTNU curated; PMID 12173049, 12244575, 22234868
- STMN1 (stathmin 1): TRRUST; PMID 18930345
- TNFSF11 (TNF superfamily member 11): ExTRI, NTNU curated; PMID 20059964

Targets with no sign in the literature, counted as activated by default (6):
- CBLIF (cobalamin binding intrinsic factor): ExTRI; PMID 19429458
- CCN2 (cellular communication network factor 2): ExTRI; PMID 15950619
- GDNF (glial cell derived neurotrophic factor): ExTRI; PMID 14576184
- GPS2 (G protein pathway suppressor 2): ExTRI, NTNU curated; PMID 11217081
- HAMP (hepcidin antimicrobial peptide): GEREDB; PMID 17689119
- KDR (kinase insert domain receptor): ExTRI, NTNU curated; PMID 21828131

Transcription factor: KLF10 (KLF transcription factor 10)
